# Fyn

Organism: Rattus norvegicus
Source: iPTMnet
Note: the organism is that of the substrates

Substrates (phosphorylation sites) (1):
- Dlg4 (discs large MAGUK scaffold protein 4): Y523 (RLIMS-P); PMID 18721130
